Organism: Agrobacterium fabrum (strain C58 / ATCC 33970) (Agrobacterium tumefaciens (strain C58))

Sub-pathway: L-homocysteine from S-adenosyl-L-homocysteine
Step 1 of 1: Adenosylhomocysteinase, gene ahcY (Atu0029), UniProt Q8UJ99, EC 3.13.2.1
  S-adenosyl-L-homocysteine + H2O = L-homocysteine + adenosine [RHEA:21708]
  Cofactors: NAD(+)
  Location: Cytoplasm
  Evidence for the pathway: by sequence model

Pathway: L-homocysteine biosynthesis (amino-acid biosynthesis) in Agrobacterium fabrum (strain C58 / ATCC 33970) (Agrobacterium tumefaciens (strain C58)).
